Regulon: Rex regulon
Species: Paenibacillus sp. JDR-2
Database: RegPrecise 3
Biological process: Energy metabolism
Effector: NADH
Regulator family: Rex
Regulator locus tag: Pjdr2_2450
Regulog: Rex - Bacillales
Regulator type: Transcription factor
Regulation mode: repressor
Size: 7 genes in 4 operons
Method: comparative genomics reconstruction; positions are relative to the first gene's start codon

Regulated operons:
Operon ndh2
  Site: ATTGTGTAATTTTTCACAAA at -64 (score 5.7)
  ndh2 (Pjdr2_4834): NADH dehydrogenase (EC 1.6.99.3)
Operon yjlC-ndh
  Site: ATTGTGAATAATTTCACTTT at -97 (score 5.4)
  yjlC (Pjdr2_6270): Hypothetical protein
  ndh (Pjdr2_6269): NADH dehydrogenase (EC 1.6.99.3)
Operon noxE
  Sites: TATGTGAAATTAATCACAAC at -273 (score 4.8); ATTGTGAATTAATTCACACA at -207 (score 5.8); TATGTGAATAATTTCACAGG at -42 (score 4.8)
  noxE (Pjdr2_2160): NADH oxidase (EC 1.6.99.3)
Operon nadA-nadB-nadC
  Site: TTTGTGCATCAATTCACAAA at -84 (score 6)
  nadA (Pjdr2_0068): Quinolinate synthetase (EC 4.1.99.-)
  nadB (Pjdr2_0069): L-aspartate oxidase (EC 1.4.3.16)
  nadC (Pjdr2_0070): Quinolinate phosphoribosyltransferase [decarboxylating] (EC 2.4.2.19)
